Functional interacteome of all parietal cortex proteins
Proteomic Identification of Brain Proteins in the Canine Model of Human Aging Following a Long-Term Treatment with Antioxidants and a Program of Behavioral Enrichment: Relevance to Alzheimer’s Disease. Wycliffe. O. Opii, et al. Neurobiol Aging. ;29(1):51-70. PMC2203613, F10

Schematic diagram of a functional interacteome of all parietal cortex proteins identified to be significantly less oxidatively modified following the combined treatment of the enriched environment and antioxidant-fortified food (EA). This diagram was generated by the interaction explorer ™ Pathway Module (Stratagene), indicating that all the proteins directly or indirectly is associated with cellular process shown.

Possible Homo sapiens genes, matched automatically to the figure's text: GSTM2, NEFL, APP, GLUD1, TGFB1, EGF, CKB, PTGS2, MAP2, JUN, FGF2, PTGER3, PKN2, FSCN1, ALDOA, MAPK8, GCG, FBP1
